alpha-D-Galactosyl-diphosphoundecaprenol
KEGG compound C04507

Properties
- Formula: C61H102O12P2
- Exact mass: 1088.6847
- Mol weight: 1089.40

Reactions
- UDP-alpha-D-galactose + di-trans,poly-cis-Undecaprenyl phosphate <=> UMP + alpha-D-Galactosyl-diphosphoundecaprenol (R01535, EC 2.7.8.6)
- alpha-D-Galactosyl-diphosphoundecaprenol + dTDP-L-rhamnose <=> alpha-L-Rhamnosyl-(1->3)-alpha-D-galactosyl-diphosphoundecaprenol + dTDP (R08857, EC 2.4.1.-)

Classification
- Lipids > PR  Prenol lipids > PR03 Polyprenols > PR0303 Bactoprenol diphosphates

Cross-references
- PubChem: 7121
- LIPIDMAPS: LMPR03030010
- NIKKAJI: J2.751.524J
